MYH7 (myosin, heavy chain 7, cardiac muscle, beta)
Signalling relations curated in SPIKE. Organism: Homo sapiens.

Member of: MHC (family)
Interacts with: DISC1 (Y2H) [PMID 12812986, 17145710]; NTHL1 (Y2H) [PMID 17145710, 17353931]